Hybrid Chemoenzymatic Synthesis of C7‐Sugars for Molecular Evidence of in vivo Shikimate Pathway Inhibition
Hybrid Chemoenzymatic Synthesis of C7‐Sugars for Molecular Evidence of in vivo Shikimate Pathway Inhibition. Pascal Rath, et al. Chembiochem. 2022 Jul 5;23(13):e202200241. PMC9401589, S1

Hybrid approach synthesis of the unique C7‐sugars (1–6) from synthetic pentoses (A, B) and with enzymatic transketolase C2‐coupling (C).
